lactate biosynthesis (archaea)

Source: MetaCyc pathway diagram

Identifier: PWY-5197

Processes:
1. D-glyceraldehyde 3-phosphate => enolaldehyde + phosphate
   catalysed by: TpiA
2. enolaldehyde => methylglyoxal
3. a reduced coenzyme F420 + methylglyoxal => an oxidized coenzyme F420 + (S)-lactaldehyde
   catalysed by: F420-dependent methylglyoxal reductase
4. L-fuculose 1-phosphate <=> DHAP + (S)-lactaldehyde
   catalysed by: FucA (needs or is activated by Zn2+) (inhibited by phosphoglycolohydroxamate); fuculose-1-phosphate aldolase
5. H2O + NAD+ + (S)-lactaldehyde => 2 H+ + NADH + (S)-lactate
   catalysed by: lactaldehyde dehydrogenase (inhibited by N-ethylmaleimide, iodoacetamide); YulA; NAD+-dependent L-lactaldehyde dehydrogenase; NAD(P)+ L-lactaldehyde dehydrogenase; AldA (needs or is activated by a sulfhydryl group) (inhibited by (S)-lactaldehyde, NADH, iodoacetate, Cu2+); Caur_2283; L-lactaldehyde dehydrogenase
